Organism: Homo sapiens

Regulation collected from pathway and interaction resources:
1. FOXP3 (Forkhead box protein P3) regulates transcription of [this gene product] [HTRIdb; PMID 20554955]

Intercellular roles and location: cell surface, cell surface enzyme, ecm, intracellular, plasma membrane, plasma membrane transmembrane, secreted, transmembrane, transmembrane predicted

Target: QSOX2
Identifier: Q6ZRP7
Protein name: Sulfhydryl oxidase 2